MNXR122557: RXN-8940.c

Reaction: gamma-L-glutamyl-isopropylamide (MNXM13304) + H(+) (MNXM1) + ADP (MNXM40333) + phosphate (MNXM9) = isopropylamine (MNXM2831) + ATP (MNXM3) + L-glutamate (MNXM741173)
Mass and charge balanced.
Compounds:
- gamma-L-glutamyl-isopropylamide (MNXM13304; chebi:85420), C8H16N2O3, charge 0, SMILES CC(C)NC(=O)CC[C@H]([NH3+])C(=O)[O-]
- H(+) (MNXM1; mnx:PROTON), H, charge 1, SMILES [H+]
- ADP (MNXM40333; chebi:456216), C10H12N5O10P2, charge -3, SMILES NC1=NC=NC2=C1N=CN2[C@@H]1O[C@H](COP(=O)([O-])OP(=O)([O-])[O-])[C@@H](O)[C@H]1O
- phosphate (MNXM9; chebi:43474), HO4P, charge -2, SMILES [H]OP(=O)([O-])[O-]
- isopropylamine (MNXM2831; chebi:57492), C3H10N, charge 1, SMILES CC(C)[NH3+]
- ATP (MNXM3; chebi:30616), C10H12N5O13P3, charge -4, SMILES NC1=NC=NC2=C1N=CN2[C@@H]1O[C@H](COP(=O)([O-])OP(=O)([O-])OP(=O)([O-])[O-])[C@@H](O)[C@H]1O
- L-glutamate (MNXM741173; chebi:29985), C5H8NO4, charge -1, SMILES [NH3+][C@@H](CCC(=O)[O-])C(=O)[O-]

The same reaction in each source database:
- MetaCyc RXN-8940: isopropylamine + L-glutamate + ATP => H+ + gamma-glutamyl-isopropylamide + ADP + phosphate
- Rhea 21048: isopropylamine + L-glutamate + ATP = gamma-L-glutamyl-isopropylamide + ADP + phosphate + H(+)
- ModelSEED rxn25245 (RXN-8940.c): ATP + L-Glutamate + 2-Propanamine = ADP + Phosphate + H+ + GIPA
